Cisplatin (part 7 of 34)
Homo sapiens, Comparative Toxicogenomics Database, MeSH D002945

- GNAS protein inhibits the reaction [Cisplatin results in increased cleavage of CASP3 protein] (PMID 21255191)
- Hemin promotes the reaction [Cisplatin results in increased cleavage of CASP3 protein] (PMID 27815112)
- hesperetin inhibits the reaction [Cisplatin results in increased cleavage of CASP3 protein] (PMID 31153982)
- HMGN5 protein inhibits the reaction [Cisplatin results in increased activity of CASP3 protein] (PMID 28914995)
- HSPA5 protein affects the reaction [Cisplatin results in increased cleavage of CASP3 protein] (PMID 27234046)
- IER5 protein promotes the reaction [Cisplatin results in increased cleavage of CASP3 protein] (PMID 27186303)
- ING4 protein promotes the reaction [Cisplatin results in increased activity of CASP3 protein] (PMID 21052098)
- Inositol inhibits the reaction [Cisplatin results in increased activity of CASP3 protein] (PMID 37863467)
- (+)-JQ1 compound promotes the reaction [Cisplatin results in increased cleavage of CASP3 protein] (PMID 29567272)
- MAF1 protein affects the reaction [Cisplatin results in increased cleavage of CASP3 protein] (PMID 31645432)
- MAPK15 protein affects the reaction [TNF protein promotes the reaction [Cisplatin results in increased activity of and results in increased cleavage of CASP3 protein]] (PMID 36425765)
- MDM2 protein promotes the reaction [Cisplatin results in increased cleavage of CASP3 protein] (PMID 32856486)
- MIR375 inhibits the reaction [tanshinone II A sodium sulfonate inhibits the reaction [Cisplatin results in increased activity of CASP3 protein]] (PMID 37987512)
- MIR375 promotes the reaction [Cisplatin results in increased activity of CASP3 protein] (PMID 37987512)
- MIR630 mRNA inhibits the reaction [Cisplatin results in increased cleavage of CASP3 protein] (PMID 20145152)
- Nicotine inhibits the reaction [Cisplatin results in increased activity of CASP3 protein] (PMID 20106947)
- [Noscapine co-treated with Cisplatin] results in increased cleavage of CASP3 protein (PMID 20674069)
- Noscapine promotes the reaction [Cisplatin results in increased expression of and results in increased cleavage of CASP3 protein] (PMID 20674069)
- NOTCH1 protein affects the reaction [MDM2 protein promotes the reaction [Cisplatin results in increased cleavage of CASP3 protein]] (PMID 32856486)
- Oleanolic Acid inhibits the reaction [Cisplatin results in increased cleavage of CASP3 protein] (PMID 31306688)
- oleylamide inhibits the reaction [[GJB1 protein co-treated with GJB2 protein] promotes the reaction [Cisplatin results in increased activity of CASP3 protein]] (PMID 23747833)
- Omeprazole inhibits the reaction [Cisplatin results in increased cleavage of CASP3 protein] (PMID 30452898)
- Oxygen deficiency promotes the reaction [Cisplatin promotes the reaction [eprenetapopt results in increased cleavage of CASP3 protein]] (PMID 29690507)
- [Paclitaxel co-treated with Cisplatin] results in increased activity of CASP3 protein (PMID 12709826)
- PD 150606 inhibits the reaction [Cisplatin results in increased activity of CASP3 protein] (PMID 21368866)
- PD 150606 inhibits the reaction [Cisplatin results in increased cleavage of CASP3 protein] (PMID 35525317)
- PLK1 protein inhibits the reaction [Cisplatin results in increased activity of CASP3 protein] (PMID 20655883)
- PRDX6 protein inhibits the reaction [Cisplatin results in increased activity of CASP3 protein] (PMID 21166495)
- [Quercetin co-treated with Cisplatin] results in increased activity of CASP3 protein (PMID 27514524)
- RAPGEF3 affects the reaction [8-(4-chloro-phenylthio)-2'-O-methyladenosine-3'-5'-cyclic monophosphate inhibits the reaction [Cisplatin results in increased cleavage of and results in increased activity of CASP3 protein]] (PMID 21745194)
- RELA protein mutant form inhibits the reaction [Cisplatin results in increased activity of CASP3 protein] (PMID 21737676)
- RNF34 protein inhibits the reaction [Cisplatin results in increased activity of CASP3 protein] (PMID 16080519)
- Roflumilast promotes the reaction [Cisplatin results in increased activity of CASP3 protein] (PMID 33757793)
- rosamultin inhibits the reaction [Cisplatin results in increased cleavage of CASP3 protein] (PMID 34533242)
- [S100A11 mutant form results in increased susceptibility to Cisplatin] which results in increased cleavage of CASP3 protein (PMID 25940438)
- [sarpogrelate co-treated with Carbidopa] inhibits the reaction [Cisplatin results in increased cleavage of CASP3 protein] (PMID 34560070)
- sarpogrelate inhibits the reaction [Cisplatin results in increased cleavage of CASP3 protein] (PMID 34560070)
- SC-66 compound promotes the reaction [Cisplatin results in increased cleavage of CASP3 protein] (PMID 34687144)
- Sirolimus promotes the reaction [Cisplatin results in increased cleavage of CASP3 protein] (PMID 18058806)
- [SLC39A8 protein affects the susceptibility to Cisplatin] which affects the cleavage of CASP3 protein (PMID 30342059)
- SLC7A11 protein inhibits the reaction [Cisplatin results in increased activity of CASP3 protein] (PMID 37987512)
- SMG1 protein inhibits the reaction [Cisplatin results in increased activity of CASP3 protein] (PMID 21418860)
- SND1 mutant form promotes the reaction [Cisplatin results in increased cleavage of CASP3 protein] (PMID 25940438)
- [SND1 mutant form results in increased susceptibility to Cisplatin] which results in increased cleavage of and results in increased activity of CASP3 protein (PMID 25940438)
- tanshinone II A sodium sulfonate inhibits the reaction [Cisplatin results in increased activity of CASP3 protein] (PMID 37987512)
- tanshinone II A sodium sulfonate promotes the reaction [Cisplatin results in increased activity of CASP3 protein] (PMID 37987512)
- TNF protein promotes the reaction [Cisplatin results in increased activity of and results in increased cleavage of CASP3 protein] (PMID 36425765)
- [TNFSF10 protein co-treated with Cisplatin] results in increased activity of CASP3 protein (PMID 21252285)
- TNFSF10 protein promotes the reaction [Cisplatin results in increased cleavage of and results in increased activity of CASP3 protein] (PMID 20623264)
- TP53 protein affects the reaction [Cisplatin results in increased cleavage of CASP3 protein] (PMID 32238696)
- TRAF2 protein affects the reaction [Cisplatin results in increased cleavage of CASP3 protein] (PMID 32238696)
- TRAP1 protein inhibits the reaction [Cisplatin results in increased cleavage of and results in increased activity of CASP3 protein] (PMID 17853063)
- Tretinoin promotes the reaction [[GJB1 protein co-treated with GJB2 protein] promotes the reaction [Cisplatin results in increased activity of CASP3 protein]] (PMID 23747833)
- [trigonelline co-treated with Cisplatin] results in increased cleavage of CASP3 protein (PMID 33148531)
- TYMP inhibits the reaction [Cisplatin results in increased activity of CASP3 protein] (PMID 14727531)
- TYMP protein inhibits the reaction [Cisplatin results in increased activity of CASP3 protein] (PMID 12565868)
- USP39 protein inhibits the reaction [Cisplatin results in increased expression of CASP3 protein modified form] (PMID 34822033)
- Valproic Acid promotes the reaction [Cisplatin results in increased activity of CASP3 protein] (PMID 21507255)
- YAP1 protein inhibits the reaction [Cisplatin results in increased cleavage of CASP3 protein] (PMID 20947521)
- zinc protoporphyrin inhibits the reaction [Cisplatin results in increased cleavage of CASP3 protein] (PMID 27815112)
- CASP4 protein results in increased susceptibility to Cisplatin (PMID 16357177)
- CASP4 protein results in increased susceptibility to [Cisplatin co-treated with Bortezomib] (PMID 16357177)
- [Vorinostat co-treated with Cisplatin] results in increased activity of CASP4 protein (PMID 19280190)
- [Cisplatin co-treated with jinfukang] results in increased expression of CASP6 mRNA (PMID 27392435)
- [Cisplatin co-treated with CDKN1A protein] results in increased cleavage of CASP7 protein (PMID 18483502)
- [Cisplatin co-treated with CDKN1A protein] results in increased expression of CASP7 mRNA (PMID 18483502)
- [Cisplatin co-treated with fisetin] promotes the reaction [CASP9 protein results in increased cleavage of CASP7 protein] (PMID 21216935)
- Cisplatin promotes the reaction [Metformin results in increased activity of CASP7 protein] (PMID 21388661)
- 4-amylcinnamoylanthranilic acid inhibits the reaction [Eicosapentaenoic Acid promotes the reaction [Cisplatin results in increased activity of CASP8 protein]] (PMID 35395232)
- Acetylcysteine inhibits the reaction [[Cisplatin co-treated with FASLG protein] results in increased activity of CASP8 protein] (PMID 17574045)
- acetyl-leucyl-glutamyl-histidyl-aspartal affects the reaction [Cisplatin results in increased activity of CASP8 protein] (PMID 21801448)
- [andrographolide co-treated with Cisplatin] results in increased expression of CASP8 mRNA (PMID 24563380)
- benzyloxycarbonyl-leucyl-glutamyl-histidyl-aspartic acid fluoromethyl ketone inhibits the reaction [[Cisplatin co-treated with FASLG protein] results in increased activity of CASP8 protein] (PMID 17574045)
- beta-solamarine promotes the reaction [Cisplatin results in increased activity of CASP8 protein] (PMID 17619073)
- CASP8 inhibits the reaction [CASP8 protein mutant form results in decreased susceptibility to Cisplatin] (PMID 21801448)
- CASP8 protein mutant form results in decreased susceptibility to Cisplatin (PMID 21801448)
- [Cisplatin co-treated with 2,5,7,8-tetramethyl-2R-(4R,8R,12-trimethyltridecyl)chroman-6-yloxy acetic acid] results in increased cleavage of CASP8 protein (PMID 21214929)
- [Cisplatin co-treated with chrysin] results in increased cleavage of CASP8 protein (PMID 25770930)
- [Cisplatin co-treated with FASLG protein] results in increased activity of CASP8 protein (PMID 17574045)
- [Cisplatin co-treated with fisetin] results in increased cleavage of and results in increased activity of CASP8 protein (PMID 21216935)
- [Cisplatin co-treated with jinfukang] results in increased expression of CASP8 mRNA (PMID 27392435)
- [Cisplatin co-treated with Panobinostat] affects the expression of CASP8 mRNA (PMID 21791302)
- Cisplatin promotes the reaction [TNFSF10 protein results in increased cleavage of and results in increased activity of CASP8 protein] (PMID 21037225)
- [Cisplatin results in decreased susceptibility to Cisplatin] which affects the expression of CASP8 mRNA (PMID 30871063)
- Cisplatin results in increased cleavage of and results in increased activity of CASP8 protein (PMID 21216935)
- [Cisplatin results in increased expression of CASP8 protein] which results in increased susceptibility to TNFSF10 protein (PMID 21487429)
- [Cisplatin results in increased expression of SRSF2 protein] which affects the splicing of CASP8 mRNA (PMID 21157427)
- [[Cisplatin results in increased expression of SRSF2 protein] which affects the splicing of CASP8 mRNA] which results in increased activity of CASP8 protein (PMID 21157427, 21157427)
- Eicosapentaenoic Acid promotes the reaction [Cisplatin results in increased activity of CASP8 protein] (PMID 35395232)
- [Fluorouracil co-treated with Cisplatin] results in increased activity of CASP8 protein (PMID 16803524)
- [Fluorouracil co-treated with Cisplatin] results in increased expression of CASP8 protein (PMID 16803524)
- [Glycyrrhizic Acid co-treated with Cisplatin] results in increased expression of CASP8 mRNA (PMID 37659683)
- ING4 protein promotes the reaction [Cisplatin results in increased activity of CASP8 protein] (PMID 21052098)
- [pitavastatin co-treated with Cisplatin] results in decreased activity of CASP8 protein (PMID 38053498)
- Progesterone inhibits the reaction [Cisplatin results in increased activity of CASP8 protein] (PMID 23482746)
- Sirolimus promotes the reaction [Cisplatin results in increased cleavage of CASP8 protein] (PMID 18058806)
- [TNFSF10 protein co-treated with Cisplatin] results in increased activity of CASP8 protein (PMID 21252285)
- YAP1 protein inhibits the reaction [Cisplatin results in increased cleavage of CASP8 protein] (PMID 20947521)
- 4-amylcinnamoylanthranilic acid inhibits the reaction [Eicosapentaenoic Acid promotes the reaction [Cisplatin results in increased activity of CASP9 protein]] (PMID 35395232)
- [4-methylene-2-octyl-5-oxofuran-3-carboxylic acid co-treated with Cisplatin] results in increased activity of CASP9 protein (PMID 21442130)
- Acetylcysteine inhibits the reaction [[Cisplatin co-treated with FASLG protein] results in increased activity of CASP9 protein] (PMID 17574045)
- Acetylcysteine inhibits the reaction [Cisplatin results in decreased expression of CASP9 protein] (PMID 29962303)
- Acetylcysteine inhibits the reaction [Cisplatin results in increased activity of CASP9 protein] (PMID 21166495)
- Acetylcysteine inhibits the reaction [Cisplatin results in increased cleavage of CASP9 protein] (PMID 15496615)
- Acetylcysteine inhibits the reaction [[S100A11 mutant form results in increased susceptibility to Cisplatin] which results in increased cleavage of CASP9 protein] (PMID 25940438)
- acetyl-leucyl-glutamyl-histidyl-aspartal inhibits the reaction [Cisplatin results in increased activity of CASP9 protein] (PMID 23747833)
- acetyl-leucyl-glutamyl-histidyl-aspartal inhibits the reaction [[GJB1 protein co-treated with GJB2 protein] promotes the reaction [Cisplatin results in increased activity of CASP9 protein]] (PMID 23747833)
- [andrographolide co-treated with Cisplatin] results in increased expression of CASP9 mRNA (PMID 24563380)
- astilbin inhibits the reaction [Cisplatin results in increased cleavage of CASP9 protein] (PMID 29471006)
- benzyloxycarbonyl-leucyl-glutamyl-histidyl-aspartic acid fluoromethyl ketone inhibits the reaction [[Cisplatin co-treated with FASLG protein] results in increased activity of CASP9 protein] (PMID 17574045)
- beta-solamarine promotes the reaction [Cisplatin results in increased activity of CASP9 protein] (PMID 17619073)
- Carbidopa inhibits the reaction [Cisplatin results in increased cleavage of CASP9 protein] (PMID 34560070)
- [Cisplatin co-treated with 2,5,7,8-tetramethyl-2R-(4R,8R,12-trimethyltridecyl)chroman-6-yloxy acetic acid] results in increased cleavage of CASP9 protein (PMID 21214929)
- [Cisplatin co-treated with chrysin] results in increased cleavage of CASP9 protein (PMID 25770930)
- [Cisplatin co-treated with Etoposide] results in increased activity of CASP9 protein (PMID 18676776)
- [Cisplatin co-treated with FASLG protein] results in increased activity of CASP9 protein (PMID 17574045)
- [Cisplatin co-treated with fisetin] results in increased cleavage of and results in increased activity of CASP9 protein (PMID 21216935)
- Cisplatin results in increased cleavage of and results in increased activity of CASP9 protein (PMID 22285227)
- Cisplatin results in increased expression of and results in increased cleavage of CASP9 protein (PMID 20674069)
- CXCL2 protein promotes the reaction [Cisplatin results in increased activity of CASP9 protein] (PMID 21271225)
- [Deoxyglucose co-treated with Cisplatin] results in increased activity of CASP9 protein (PMID 20138251)
- DICER1 mutant form inhibits the reaction [Cisplatin results in increased cleavage of CASP9 protein] (PMID 25940438)
- EGR1 protein promotes the reaction [Cisplatin results in increased activity of CASP9 protein] (PMID 21271225)
- Eicosapentaenoic Acid promotes the reaction [Cisplatin results in increased activity of CASP9 protein] (PMID 35395232)
- [Fluorouracil co-treated with Cisplatin] results in increased activity of CASP9 protein (PMID 16803524)
- [Fluorouracil co-treated with Cisplatin] results in increased expression of CASP9 protein (PMID 16803524)
- [GJB1 protein co-treated with GJB2 protein] promotes the reaction [Cisplatin results in increased activity of CASP9 protein] (PMID 23747833)
- [Glycyrrhizic Acid co-treated with Cisplatin] results in increased expression of CASP9 mRNA (PMID 37659683)
- ING4 protein promotes the reaction [Cisplatin results in increased activity of CASP9 protein] (PMID 21052098)
- MIR630 mRNA inhibits the reaction [Cisplatin results in increased cleavage of CASP9 protein] (PMID 20145152)
- MYC protein promotes the reaction [Cisplatin results in increased cleavage of CASP9 protein] (PMID 21324178)
- Nicotine inhibits the reaction [[Cisplatin co-treated with Etoposide] results in increased activity of CASP9 protein] (PMID 18676776)
- Noscapine promotes the reaction [Cisplatin results in increased expression of and results in increased cleavage of CASP9 protein] (PMID 20674069)
- oleylamide inhibits the reaction [[GJB1 protein co-treated with GJB2 protein] promotes the reaction [Cisplatin results in increased activity of CASP9 protein]] (PMID 23747833)
- PRDX6 protein inhibits the reaction [Cisplatin results in increased activity of CASP9 protein] (PMID 21166495)
- Progesterone inhibits the reaction [Cisplatin results in increased activity of CASP9 protein] (PMID 23482746)
- [Quercetin co-treated with Cisplatin] results in increased activity of CASP9 protein (PMID 27514524)
- Rutin inhibits the reaction [Cisplatin results in decreased expression of CASP9 protein] (PMID 29962303)
- [S100A11 mutant form results in increased susceptibility to Cisplatin] which results in increased cleavage of CASP9 protein (PMID 25940438)
- [sarpogrelate co-treated with Carbidopa] inhibits the reaction [Cisplatin results in increased cleavage of CASP9 protein] (PMID 34560070)
- sarpogrelate inhibits the reaction [Cisplatin results in increased cleavage of CASP9 protein] (PMID 34560070)
- [Sirolimus co-treated with Cisplatin] results in increased activity of CASP9 protein (PMID 20138251)
- Sirolimus promotes the reaction [Cisplatin results in increased cleavage of CASP9 protein] (PMID 18058806)
- SMG1 protein inhibits the reaction [Cisplatin results in increased activity of CASP9 protein] (PMID 21418860)
- SND1 mutant form promotes the reaction [Cisplatin results in increased cleavage of CASP9 protein] (PMID 25940438)
- [SND1 mutant form results in increased susceptibility to Cisplatin] which results in increased cleavage of CASP9 protein (PMID 25940438)
- [TNFSF10 protein co-treated with Cisplatin] results in increased activity of CASP9 protein (PMID 21252285)
- Tretinoin promotes the reaction [[GJB1 protein co-treated with GJB2 protein] promotes the reaction [Cisplatin results in increased activity of CASP9 protein]] (PMID 23747833)
- TYMP inhibits the reaction [Cisplatin results in increased activity of CASP9 protein] (PMID 14727531)
- TYMP protein inhibits the reaction [Cisplatin results in increased activity of CASP9 protein] (PMID 12565868)
- [Cisplatin co-treated with jinfukang] results in decreased expression of CASS4 mRNA (PMID 27392435)
- [Cisplatin co-treated with jinfukang] results in increased expression of CASTOR1 mRNA (PMID 27392435)
- [Cisplatin co-treated with jinfukang] results in increased expression of CASTOR3P mRNA (PMID 27392435)
- CAT protein results in decreased susceptibility to Cisplatin (PMID 10754530)
- [Cisplatin co-treated with Arsenic Trioxide] results in decreased activity of CAT protein (PMID 33634982)
- Cisplatin results in decreased expression of and results in increased acetylation of and results in decreased activity of CAT protein (PMID 27722009)
- Curcumin inhibits the reaction [Cisplatin results in decreased activity of CAT protein] (PMID 21574897, 24113306)
- Curcumin inhibits the reaction [Vehicle Emissions promotes the reaction [Cisplatin results in decreased activity of CAT protein]] (PMID 24113306)
- Emodin promotes the reaction [Cisplatin results in decreased activity of CAT protein] (PMID 22271272)
- EPO protein inhibits the reaction [Cisplatin results in increased activity of CAT protein] (PMID 22013135)
- N-(oxo-5,6-dihydrophenanthridin-2-yl)-N,N-dimethylacetamide hydrochloride inhibits the reaction [Cisplatin results in decreased expression of and results in increased acetylation of and results in decreased activity of CAT protein] (PMID 27722009)
- [Quercetin co-treated with Cisplatin] results in increased expression of CAT mRNA (PMID 24999622)
- Resveratrol inhibits the reaction [Cisplatin results in decreased activity of CAT protein] (PMID 15930895)
- rosamultin inhibits the reaction [Cisplatin results in decreased activity of CAT protein] (PMID 34533242)
- SIRT3 protein inhibits the reaction [Cisplatin results in increased acetylation of and results in decreased activity of CAT protein] (PMID 27722009)
- SIRT3 protein promotes the reaction [N-(oxo-5,6-dihydrophenanthridin-2-yl)-N,N-dimethylacetamide hydrochloride inhibits the reaction [Cisplatin results in decreased expression of and results in increased acetylation of and results in decreased activity of CAT protein]] (PMID 27722009)
- Vehicle Emissions promotes the reaction [Cisplatin results in decreased activity of CAT protein] (PMID 24113306)
- [Cisplatin co-treated with jinfukang] results in increased expression of CATIP mRNA (PMID 27392435)
- [Cisplatin co-treated with jinfukang] results in decreased expression of CATSPERH mRNA (PMID 27392435)
- CAV1 mRNA results in increased susceptibility to Cisplatin (PMID 35622184)
- CAV1 protein affects the susceptibility to Cisplatin (PMID 16217747)
- CAV1 protein promotes the reaction [Cisplatin results in increased cleavage of PARP1 protein] (PMID 35622184)
- [CAV1 protein results in increased expression of CYP3A4 protein] which results in decreased susceptibility to Cisplatin (PMID 35622184)
- CAV1 protein results in increased susceptibility to Cisplatin (PMID 35622184)
- [Cisplatin results in decreased susceptibility to Cisplatin] which results in increased expression of CAV1 mRNA (PMID 30871063)
- [Cisplatin results in decreased susceptibility to Cisplatin] which results in increased expression of CAV2 mRNA (PMID 30871063)
- [Cisplatin co-treated with jinfukang] results in decreased expression of CAVIN1 mRNA (PMID 27392435)
- [Cisplatin co-treated with jinfukang] results in increased expression of CAVIN2 mRNA (PMID 27392435)
- [Cisplatin co-treated with jinfukang] results in increased expression of CBR1 mRNA (PMID 27392435)
- [Cisplatin co-treated with jinfukang] results in increased expression of CBR3 mRNA (PMID 27392435)
- [Cisplatin co-treated with jinfukang] results in increased expression of CBR4 mRNA (PMID 27392435)
- [Cisplatin co-treated with jinfukang] results in increased expression of CBS mRNA (PMID 27392435)
- [Cisplatin co-treated with jinfukang] results in decreased expression of CBX5 mRNA (PMID 27392435)
- [Cisplatin co-treated with jinfukang] results in increased expression of CBX7 mRNA (PMID 27392435)
- [Cisplatin co-treated with jinfukang] results in increased expression of CC2D1A mRNA (PMID 27392435)
- [Cisplatin co-treated with jinfukang] results in decreased expression of CCBE1 mRNA (PMID 27392435)
- [Cisplatin co-treated with jinfukang] results in increased expression of CCDC106 mRNA (PMID 27392435)
- [Cisplatin co-treated with jinfukang] results in decreased expression of CCDC112 mRNA (PMID 27392435)
- [Cisplatin co-treated with jinfukang] results in increased expression of CCDC121 mRNA (PMID 27392435)
- [Cisplatin co-treated with jinfukang] results in increased expression of CCDC134 mRNA (PMID 27392435)
- [Cisplatin co-treated with jinfukang] results in decreased expression of CCDC146 mRNA (PMID 27392435)
- [Cisplatin co-treated with jinfukang] results in decreased expression of CCDC148 mRNA (PMID 27392435)
- [Cisplatin co-treated with jinfukang] results in decreased expression of CCDC149 mRNA (PMID 27392435)
- [Cisplatin co-treated with jinfukang] results in increased expression of CCDC159 mRNA (PMID 27392435)
- [Cisplatin co-treated with jinfukang] results in increased expression of CCDC167 mRNA (PMID 27392435)
- [Cisplatin co-treated with jinfukang] results in decreased expression of CCDC171 mRNA (PMID 27392435)
- [Cisplatin co-treated with jinfukang] results in decreased expression of CCDC18 mRNA (PMID 27392435)
- [Cisplatin co-treated with jinfukang] results in decreased expression of CCDC181 mRNA (PMID 27392435)
- [Cisplatin co-treated with jinfukang] results in increased expression of CCDC18-AS1 mRNA (PMID 27392435)
- [Cisplatin co-treated with jinfukang] results in increased expression of CCDC24 mRNA (PMID 27392435)
- [Cisplatin co-treated with jinfukang] results in decreased expression of CCDC28B mRNA (PMID 27392435)
- [Cisplatin co-treated with jinfukang] results in increased expression of CCDC3 mRNA (PMID 27392435)
- [Cisplatin co-treated with jinfukang] results in increased expression of CCDC34 mRNA (PMID 27392435)
- [Cisplatin co-treated with jinfukang] results in increased expression of CCDC43 mRNA (PMID 27392435)
- [Cisplatin co-treated with jinfukang] results in decreased expression of CCDC50 mRNA (PMID 27392435)
- [Cisplatin co-treated with jinfukang] results in increased expression of CCDC51 mRNA (PMID 27392435)
- [Cisplatin co-treated with jinfukang] results in increased expression of CCDC56 mRNA (PMID 27392435)
- [Cisplatin co-treated with jinfukang] results in decreased expression of CCDC62 mRNA (PMID 27392435)
- [Cisplatin co-treated with jinfukang] results in increased expression of CCDC63 mRNA (PMID 27392435)
- [Cisplatin co-treated with jinfukang] results in decreased expression of CCDC68 mRNA (PMID 27392435)
- [Cisplatin co-treated with jinfukang] results in increased expression of CCDC69 mRNA (PMID 27392435)
- [Cisplatin co-treated with jinfukang] results in decreased expression of CCDC80 mRNA (PMID 27392435)
- CCDC85B protein affects the susceptibility to Cisplatin (PMID 16217747)
- [Cisplatin co-treated with jinfukang] results in decreased expression of CCDC85B mRNA (PMID 27392435)
- [Cisplatin co-treated with jinfukang] results in increased expression of CCDC9B mRNA (PMID 27392435)
- [Cisplatin co-treated with jinfukang] results in decreased expression of CCER2 mRNA (PMID 27392435)
- [Cisplatin co-treated with jinfukang] results in increased expression of CCL2 mRNA (PMID 27392435)
- [Cisplatin co-treated with jinfukang] results in increased expression of CCL26 mRNA (PMID 27392435)
- Cisplatin promotes the reaction [jinfukang results in decreased expression of CCN1 mRNA] (PMID 27392435)
- jinfukang promotes the reaction [Cisplatin results in decreased expression of CCN1 mRNA] (PMID 27392435)
- [Cisplatin co-treated with jinfukang] results in decreased expression of CCN2 mRNA (PMID 27392435)
- [Cisplatin co-treated with Paclitaxel] affects the expression of CCN2 mRNA (PMID 20705681)
- [Cisplatin co-treated with jinfukang] results in increased expression of CCN3 mRNA (PMID 27392435)
- [Cisplatin co-treated with Quercetin] results in increased expression of CCNA1 mRNA (PMID 27514524)
- acetyl-11-ketoboswellic acid affects the reaction [Cisplatin results in decreased expression of CCNA2 protein] (PMID 32562082)
- CDKN1A protein affects the reaction [acetyl-11-ketoboswellic acid affects the reaction [Cisplatin results in decreased expression of CCNA2 protein]] (PMID 32562082)
- CDKN1A protein affects the reaction [Cisplatin results in decreased expression of CCNA2 protein] (PMID 32562082)
- [Cisplatin co-treated with Quercetin] results in increased expression of CCNA2 mRNA (PMID 27514524)
- Cisplatin promotes the reaction [Piroxicam results in decreased expression of CCNA2 mRNA] (PMID 21858171)
- Cisplatin results in decreased activity of [CCNA2 protein binds to CDK2 protein] (PMID 21592546)
- Cisplatin results in increased activity of [CDK2 protein binds to CCNA2 protein] (PMID 12012012)
- Tretinoin affects the reaction [Cisplatin results in increased activity of [CDK2 protein binds to CCNA2 protein]] (PMID 12012012)
- (1,2-bis(1,2-benzisoselenazolone-3(2H)-ketone))ethane inhibits the reaction [Cisplatin results in increased expression of CCNB1 protein] (PMID 20195699)
- [Cisplatin co-treated with fisetin] results in decreased expression of CCNB1 protein (PMID 21216935)
- [Cisplatin co-treated with Quercetin] results in increased expression of CCNB1 mRNA (PMID 27514524)
- Cisplatin results in decreased activity of [CCNB1 protein binds to CDK1 protein] (PMID 21592546)
- [Piroxicam co-treated with Cisplatin] results in decreased expression of CCNB1 mRNA (PMID 21858171)
- TP53 protein inhibits the reaction [Cisplatin results in increased expression of CCNB1 protein] (PMID 19548002)
- Cisplatin affects the reaction [Piroxicam results in decreased expression of CCNB2 mRNA] (PMID 21858171)
- [Cisplatin co-treated with jinfukang] results in decreased expression of CCNB2 mRNA (PMID 27392435)
- [Cisplatin co-treated with Quercetin] results in increased expression of CCNB2 mRNA (PMID 27514524)
- [Cisplatin co-treated with cordycepin] results in decreased expression of CCND1 protein (PMID 33520990)
- [Cisplatin co-treated with Pemetrexed co-treated with Valproic Acid] results in decreased expression of CCND1 protein (PMID 19351772)
- [Cisplatin co-treated with Pemetrexed co-treated with Vorinostat] results in decreased expression of CCND1 protein (PMID 19351772)
- [Cisplatin co-treated with Quercetin] results in increased expression of CCND1 mRNA (PMID 27514524)
- Cisplatin promotes the reaction [(1,2-bis(1,2-benzisoselenazolone-3(2H)-ketone))ethane results in decreased expression of CCND1 mRNA] (PMID 20195699)
- Cisplatin promotes the reaction [(1,2-bis(1,2-benzisoselenazolone-3(2H)-ketone))ethane results in decreased expression of CCND1 protein] (PMID 20195699)
- Cisplatin promotes the reaction [SC-66 compound results in decreased expression of CCND1 protein] (PMID 34687144)
- Cisplatin results in decreased activity of [CCND1 protein binds to CDK4 protein] (PMID 21592546)
- [Estradiol results in increased expression of CCND1 mRNA] which results in increased susceptibility to Cisplatin (PMID 28323900)
